Curated chemical-gene interactions, Comparative Toxicogenomics Database
Organism: Mus musculus

Interactions in context:
- CYP2A5 protein results in increased metabolism of the compound (PMID 12807362)

Effects on cell and tissue processes:
- the compound results in increased DNA modification, in Lung (PMID 27728767)
- [the compound results in increased DNA modification] which results in increased abundance of O-(6)-methylguanine, in Lung (PMID 27728767)
- 7,8-dihydromethysticin inhibits the reaction [the compound results in increased DNA modification], in Lung (PMID 27728767)
- [7,8-dihydromethysticin results in increased xenobiotic glucuronidation] which results in increased glucuronidation of the compound, in Urine (PMID 27728767)

Compound: 4-(methylnitrosamino)-1-(3-pyridyl)-1-butan-1-ol (MeSH C099565)
